Curated chemical-gene interactions, Comparative Toxicogenomics Database
Organism: Rattus norvegicus

The compound results in increased expression of mRNA:
- Abcb1a, Abcb4, Abcc3, Abtb2, Acaa2, Actg1, Add1, Akr1c14, Akr7a3, Alas1, Aldh1a1, Aldh1a7, Aldh1l1, Amph, Ankrd24, Ap3m1, Apba3, Apoa1, App, Aqp7, Ar, Arl5a, Atp5if1, Atp6v1d, Qtgal, Bcl2, Bnip3l, Camk2n1, Camkk2, Casp3, Cavin3, Cbx5, Ccnb1, Ccnd1, Cd82, Cdc20, Cebpb, Ces2, Chchd6, Chordc1, Chrm1, Chrm3, Ciao1, Cidea, Cltb, Creg1, Cryaa, Ctnnd2, Ctsd, Cyb5r3, Cyp2a2, Cyp2b15, Cyp2c11, Cyp2c22, Cyp3a2, Cyp4f5, Dact2, Dapk3, Dcaf11, Dgkg, Dis3l2, Dlat, Dmac2l, Dnajb9, Dnm3, Dync2h1, Ech1, Egr1, Epb41, Epcam, Ephx1, Ern1, Erp29, Esrra, Fabp2, Fgf1, Fkbp11, Fkbp2, Gaa, Gadd45a, Gch1, Gclc, Gclm, Gda, Ggt1, Ghsr, Gmfb, Gnao1, Gosr2, Gpx2, Grin3a, Grk5, Gsr, Gsta3, Gstm1, Gsta4, Gstm2, Gstm5, Gtf2ird1, Gys2, H2az1, Hdc, Hes1, Hfe, Hmg20b, Hmga2, Hmgb2, Hmmr, Hmox1, Hnf4a, Hnrnpc, Homer1, Hrk, Hsd11b1, Hsp90aa1, Hspa8, Hspd1, Hsph1, Htr4, Htt, Hyou1, Igfbp2, Igg-2a, Il13, Il6, Ivd, Jun, Glyatl2, Kif13a, Klrc1, Krt10, Krt8, Kyat1, Lama3, Lamp1, Ldhd, Limk2, Lrrc59, Lss, Mapk8, Mcm6, Mdm2, Me1, Mep1a, Mgll, Mgst2, Mif, Mme, Mrps14, Mthfd1, Myo1g, Nae1 (PMID 19162173)
- Nap1l1, Neu2, Nog, Nos2, Nptn, Nptx2, Nqo1, Nr4a1, Nr4a3, Nudt6, Nup210, Oas1a, Oat, Ola1, P2rx7, P2ry1, P2ry2, P4hb, Padi4, Paics, Pde5a, Pdhx, Pdia6, Pdzk1, Pgrmc1, Pik3r3, Plaa, Pnpo, Polb, Polg2, Por, Pou3f2, Ppil3, Ppp2cb, Prdx1, Prmt1, Psat1, Psma1, Psma2, Psma3, Psma4, Psma5, Psma6, Psma7, Psmb1, Psmb2, Psmb3, Psmb4, Psmb5, Psmb6, Psmc4, Psmc5, Psmd1, Psmd13, Psmd2, Ptp4a1, Ptpn21, Pttg1, Pura, Rab11a, Rab33b, Rad23a, Raf1, Rbm25, Rbp1, Rdh10, Rfc4, Rhob, Rph3al, Rpn2, Rrbp1, Scfd1, Scly, Sec11a, Sec61a1, Sell, Serp1, Serpina10, Sfmbt1, Sh3kbp1, Sik2, Slc13a2, Slc16a7, Slc17a1, Slc22a18, Slc25a10, Slc25a30, Slc34a1, Slc35b1, Slc6a13, Slco1a1, Slco1a4, Snd1, Spa17, Spink1, Sqstm1, Ssr3, Ssr4, Stmn1, Suclg1, Sult1b1, Sult2a2, Sult2a6, Synj2, Tbce, Tbxas1, Tent4a, Tfrc, Timeless, Timm10b, Tkt, Tmed10, Tmeff1, Tmem171, Tmem205, Tmpo, Tnnt2, Top2a, Trib3, Tuba1c, Tuba4a, Tubb5, Txnrd1, Ubald1, Ubqln1, Ugdh, Ugt1a1, Ugt1a2, Ugt1a5, Ugt2a1, Ugt2b1, Ugt2b15, Vav2, Vtcn1, Zmat3 (PMID 19162173)
- Acer2, Acly, Adamts10, Adrm1, Agpat5, Akt1, Ap2a1, Ap3s1, Apex1, Api5, Apold1, Aqp1, Areg, Arid3a, Arl6ip1, Asf1b, Atp5pf, Atp6v1e1, Baalc, Baiap2l2, Batf3, Bcap29, Birc5, Bop1, Brip1, Bst1, Bub1b, Cacna1i, Cav1, Cd68, Cdc42bpb, Cdca2, Cdca3, Cenpa, Cenpm, Cenpq, Cenpu, Cep55, Cep72, Cfl1, Chpf, Chst14, Chst2, Chtf18, Ckap2l, Cks2, Clcn4, Cln8, Commd10, Commd7, Cops3, Coq7, Cox6b2, Cpsf2, Crip1, Csn1s1, Ctla2a, Cyb561d2, Dbn1, Dctd, Dda1, Ddx21, Ddx39a, Ddx54, Depdc1, Dnaja2, Dot1l, Dph3, Ednra, Eif2b3, Eif4e, Elavl1, Eln, Emp1, Entpd5, Epha2, Esam, Esco2, Espl1, Etf1, Etv3, F2rl1, Fam124a, Fam72a, Sack1d, Ciao2b, Fanca, Fanci, Fez2, Fhod1, Filip1, Frmd4a, Ftsj3, Gba1, Gins4, Git1, Glis1, Gng10, Gng8, Gp9, Gpsm2, Gpx7, Grn, Haspin, Gucy1b2, H3c1, Haus4, Hdac1, Hnrnpab, Hnrnpf, Hps1, Hspbp1, Htatip2, Ifi30, Ift20, Igf2bp2, Igfbp7, Il11, Il2rg, Incenp, Itga1, Itm2b, Khsrp, Kif15, Kif18a, Kif20a, Kif20b, Krcc1, Krt76, Limk1, Lrba, Lrp5, Lrrc10b, Lrrc32, Lrrc8c, Lsm2, Ltbr, Ly6al, Ly96, Lyc2, Mad2l1, Mcm10, Mcm5, Mef2d, Meox1, Mis18a, Mlx, Mms22l, Mrpl12, Mrpl23 (PMID 30047161)
- Mrpl51, Mrps12, Mrps17, Mta2, Mtx3, Myct1, Naprt, Nbas, Ncapd2, Ncapg2, Ncaph, Ncf4, Ncstn, Ndc80, Nek2, Nr4a2, Nsun4, Nusap1, Oprd1, Pbdc1, Pbk, Pcmt1, Pcna, Pde1a, Pdgfrb, Pdxp, Pdzd11, Pgam5, Pigt, Pip4k2a, Pla2g12a, Pou3f1, Ppa1, Ppib, Ppme1, Ppp1r35, Slc66a3, Prep, Prkcz, Prr13, Psip1, Psma3l, Psmb10, Ptbp3, Racgap1, Raver1, Rbmx, Rbmx2, Rer1, Ripply3, Rnase1l1, Rnaset2, Rnf144b, Rnf183, Rnf7, Rpia, Rpl7l1, Rps6ka3, Rrm2, Rtcb, Ruvbl1, S100a5, Samd5, Sat1, Sdc3, Sec14l1, Sema7a, Serf1, Serpine2, Setd6, Sfrp1, Sh2b3, Ska1, Slc25a5-ps11, Slc39a6, Slc45a4, Slx4, Smc4, Snapc1, Snrpg, Spdl1, Spns2, Spry4, Srm, Srpx2, Srsf1, St6galnac3, Stimate, Stk38l, Strip1, Taf8, Tamm41, Tbc1d31, Tdrd7, Timm23, Tmem120a, Peds1, Tmem40, Tmem54, Tmem65, Tmem9, Tmprss6, Tmsb10, Tnfaip2, Tnfaip8l1, Tnfrsf22, Tpi1, Trim26, Trim59, Trpc6, Tspan12, Tspan18, Ttc9, Ube2c, Ube2i, Ubl5, Uxs1, Vapb, Vash2, Vcl, Vom1r40, Vom1r54, Vom1r57, Vps29, Vta1, Vwf, Wars1, Wfdc10a, Wnt1, Xkr5, Zbtb8b, Zdhhc18, Zfp280b, Zfp592 (PMID 30047161)
- Cyp2a1, Cyp2b2, Cyp2b3, Cyp2c22, Cyp2f4, Cyp3a2, Cyp3a18, Cyp3a9, Cyp4f4, Nr1i2 (PMID 15596064)
- Abcc2, Cyp1a1, Cyp2d1 (PMID 19118567)
- Abcg5, Abcg8 (PMID 15683829)
- Cyp2b3, Cyp3a62 (PMID 39069214)
- Abcc1 (PMID 11752103)
- Cyp2b1 (PMID 29548889)
- Cyp3a23-3a1 (PMID 10772642)
- Fkbp4 (PMID 21318169)

The compound results in decreased expression of mRNA:
- Aasdh, Abhd5, Acbd4, Acbd5, Actrt2, Acvr1, Adamtsl4, Adck5, Adcy7, Adhfe1, Aig1, Akap17a, Akap8l, Aldoc, Als2, Amh, Amotl2, Ankzf1, Apbb1, Arap2, Arhgap1, Arhgef12, Armc10, Armcx2, Armcx6, Atp13a2, Atxn2l, Bbs2, Bcl11b, Bphl, Btbd2, Capn2, Capsl, Dnai7, Casc3, Ccar1, Ccnl1, Ccnl2, Ccnt2, Scart1, Cela2a, Celf2, Cenpv, Ces1a, Cfd, Chd8, Chek2, Chkb, Clcf1, Clec12b, Clu, Cnot2, Col7a1, Cpvl, Csnk2a2, Ctbp2, Ctu1, Cyb5r2, Ddx47, Def8, Dlk1, Dpysl2, Dqx1, Drosha, Dtx1, Dydc2, Edc4, Edn3, Eef2, Efemp1, Egln1, Eif2s3, Elk4, Elovl7, Epc2, Ercc6l2, Etaa1, Fam151b, Fam227a, Fam3a, Ripor2, Fastkd3, Faxdc2, Fez1, Ffar4, Fmod, Fnbp4, Frs2, Fscn3, C1h19orf48, Gabbr1, Gadd45a, Drc4, Gbe1, Gcgr, Gga3, Gna14, Gopc, Gpbp1, Gpc4, Gprasp1, Gprasp2, Gtf2i, Gtf3c1, Hic2, Idnk, Iffo1, Ift70b, Igf2, Il11ra1, Il4r, Inha, Inpp5k, Invs, Iqcb1, Itgb4, Itgb5, Jag1, Kbtbd3, Kcnb1, Kcnj9, Kifc3, Klf14, Klhdc8b, Klhl22, Krabd3, Lama3, Ldb1, Lrp11, Lrp2, Lrrk1, Lrrtm4, Lztr1, Magix, Map3k13, Mapk8ip3, Masp1, Mbnl2, Mboat2, Meis1, Mepce, Metap1, Mfhas1, Mib2, Mier3, Mmp27, Mob2, Mrgprb4, Msantd2, Msl3l2 (PMID 30047161)
- Nat8l, Ncoa6, Ncor1, Ndn, Neurod2, Nfrkb, Nfx1, Nlrx1, Npm1, Npr2, Nprl2, Nrf1, Ntrk2, Otos, Oxa1l, P4htm, Pigl, Pink1, Pkhd1l1, Plcl2, Pm20d2, Pms2, Pnn, Pnrc1, Porcn, Ppp3ca, Ppp4r2, Prdm5, Prf1, Prkra, Prpf6, Prr19, Prss30, Prss47, Prune2, Ptbp2, R3hdm2, Rab9a, Rai1, Rbpj, Rbpjl, Rev3l, Rhebl1, Rims2, Ripk1, Rnase4, Rnf113a2, Rpp25l, Rrn3, Rspo1, Sall1, Sall2, Sde2, Senp6, Serpinb6a, Serpinb6b, Serpinb9, Sgcg, Sh2b1, Shd, Shisa4, Shmt1, Siah1, Sirt3, Slbp, Slc22a23, Slc24a2, Slc25a23, Slc35a4, Slc44a3, Slc6a17, Sobp, Spag6, Spry2, Ssh1, Ssh3, Stag1, Stxbp3, Sun1, Sun2, Supt5h, Syndig1l, Synrg, Tab1, Tada3, Taok1, Tbc1d17, Tesc, Thra, Timd2, Tmem59l, Tmem87a, Tmod2, Tmt1a, Tp53inp1, Tram1l1, Trmt1, Tyw2, Trmt13, Ttc7a, Tubg2, Tysnd1, Ubn2, Vom2r18, Vom2r55, Vom2r75, Vwa7, Wnk2, Xkr6, Ythdf1, Zbed3, Zbtb17, Zbtb49, Zcchc7, Zdhhc1, Zfp14, Zfp143, Zfp39, Zfp398, Zfp462, Zfp532, Zfp61, Zfp638, Zfp691, Zfp692, Zfp777, Zfp827, Zfp846, Zfp870, Zmat1 (PMID 30047161)
- Aadat, Abat, Acat1, Acat2, Acly, Acot1, Acot2, Acox2, Acsl1, Acsm2, Acsm3, Adh1c, Ager, Agxt, Aif1, Aifm2, Amacr, Anpep, Anxa3, Apex1, Aplp2, Apobec1, Apoc3, Apoc4, Aqp9, Ass1, Atp1b1, Atrn, Avpr1a, Bad, Bin1, Brcc3, Btnl3, C1qb, C1r, Ca3, Casp1, Casp6, Cd36, Cd74, Cd81, Cdh2, Cdo1, Celf1, Cited2, Ckb, Cldn3, Comt, Cox5a, Cox8a, Cps1, Cpt1b, Crip2, Crot, Cstb, Cth, Ctsl, Ctss, Cuta, Cyc1, Cycs, Cyp17a1, Cyp1a1, Cyp2b3, Cyp2d3, Cyp2f4, Cyp2j3, Cyp4a1, Cyp4a2, Cyp4a3, Cyp7a1, Cyp7b1, Dbp, Dgkz, Dhx36, Dio1, Dusp1, Dync1h1, Echs1, Egfl7, Ehhadh, Lbp, Eif4a2, Entpd2, F10, Fabp5, Fas, Fasn, Fcgr2a, Fga, Fmo1, Fn1, Foxk2, Gas5, Gas6, Gde1, Ghr, Gls2, Glud1, Glul, Gnb5, Gne, Gnmt, Got1, Gpd2, Gpx1, Gulo, Gyg1, H1f0, Hal, Hao2, Hgf, Higd1a, RT1-DMa, RT1-DMb, Hmgcl, Hsd17b2, Hsd17b6, Hspb6, Id1, Id2, Igf1, Igfals, Igfbp1, Il15, Il1a, Il33, Il6r, Impa2, Irf1, Irf7, Kcnj11, Klf10, Klk1c10, Klrg1, Krt1, Kynu, Lepr, Lgals4, Lifr, Lpl, Lta4h, Lyz2, Mafb, Man1a1, Man2b1, Map2k2, Mapk14, Mapk9, Mboat7, Mdh1 (PMID 19162173)
- Med4, Mgst3, Mmp14, Mms19, Mpc1, Mphosph8, Mt1a, Mtmr7, Mx2, Ndrg2, Ndufb8, Nfic, Nr1d1, Nr3c1, Nrp1, Ntrk1, Nupr1, Ocln, Olr59, Onecut1, Pcmt1, Pctp, Pc, Pde2a, Pde4b, Pdk4, Pemt, Pgk1, Pigr, Pik3c2g, Pklr, Pla1a, Plcb3, Plin2, Plpp3, Ppif, Ppp2r2b, Ppt2, Prickle2, Prkag1, Prkcb, Prkce, Prlr, Prodh2, Ptgis, Ptprd, Ptprj, Rabggtb, Ralgps2, Rgn, RT1-A3, RT1-Bb, RT1-Db1, Rt1-ec2, RT1-N3, RT1-S3, Rxrg, Scd, Sds, Selenow, Serinc5, Serpina3n, Serpina7, Sftpb, Sgk1, Slc12a7, Slc16a1, Slc1a1, Slc1a3, Slc28a2, Slc4a4, Slc6a6, Slc6a9, Smcp, Socs2, Sod3, Sparcl1, Srebf1, Stk39, Stxbp2, Sult1a1, SULT1C1, Sult1c2, Svil, Syt12, Tat, Tff1, Thrsp, Tkfc, Tle5, Tlr4, Tmsb10, Tnks2, Tor1aip1, Triobp, Tsc22d1, Ube2d2, Uox, Vim, Vps33a, Wfdc1, Xdh, Ylpm1, Zfp354a (PMID 19162173)
- Hnf1a, Hnf4a, Nr1h3, Nr1h4, Nr1i2, Nr5a2 (PMID 20888898)
- Abca1, Scarb1 (PMID 15883047)
- Cyp1a2, Cyp4b1 (PMID 15596064)
- Slc2a2 (PMID 23588309)
- Slco2b1 (PMID 39069214)

The compound affects the expression of mRNA:
- Cyb5a, Dusp6, Fkbp4, G6pc1, Klf9, Pnoc, Sigmar1, Slc3a2, Tpo (PMID 19162173)

The compound results in decreased expression of protein:
- Abca1, Scarb1 (PMID 15883047)
- Gck, Slc2a2 (PMID 26616219)

The compound results in increased expression of protein:
- Abcc2 (PMID 15917434)
- Cyp3a2 (PMID 15588932)
- Cyp3a23-3a1 (PMID 12869653)
- Tshb (PMID 20421340)

The compound results in increased activity of protein:
- Cyp3a62 (PMID 40023229)
- Cyp3a2 (PMID 12458634)
- Cyp3a23-3a1 (PMID 19118567)
- Nr1i2 (PMID 19249324)

The compound binds to protein:
- Nr1i2 (PMID 19562681)

Interactions in context:
- NR1I2 gene mutant form inhibits the reaction [the compound results in decreased expression of CYP1A2 mRNA] (PMID 29548889)
- NR1I2 gene mutant form inhibits the reaction [the compound results in increased expression of CYP2B1 mRNA] (PMID 29548889)
- NR1I2 gene mutant form inhibits the reaction [the compound results in increased expression of CYP2B2 mRNA] (PMID 29548889)
- the compound results in increased expression of and results in increased activity of CYP3A2 protein (PMID 15946133)
- Clofibrate promotes the reaction [the compound results in increased expression of CYP3A23-3A1 protein] (PMID 15826607)
- [Dietary Fats co-treated with the compound] results in increased expression of CYP3A23-3A1 protein (PMID 26616219)
- diphenyleneiodonium inhibits the reaction [the compound results in increased activity of CYP3A23-3A1 protein] (PMID 26880746)
- NR1I2 gene mutant form inhibits the reaction [the compound results in increased expression of CYP3A23-3A1 mRNA] (PMID 29548889)
- NR1I2 protein promotes the reaction [the compound results in increased expression of CYP3A23-3A1 mRNA] (PMID 11752103)
- perfluorodecanoic acid inhibits the reaction [the compound results in increased expression of CYP3A23-3A1 protein] (PMID 15826607)
- the compound promotes the reaction [[NR1I2 protein co-treated with RXRA protein] binds to CYP3A23-3A1 promoter] (PMID 12370413)
- allyl isothiocyanate inhibits the reaction [[NR1I2 protein co-treated with the compound] results in increased expression of CYP3A4 mRNA] (PMID 25069801)
- [NR1I2 protein co-treated with the compound] results in increased expression of CYP3A4 mRNA (PMID 25069801)
- N-Methyl-3,4-methylenedioxyamphetamine inhibits the reaction [the compound results in increased activity of NR1I2 protein] (PMID 21402137)
- NR1I2 gene mutant form results in decreased susceptibility to the compound (PMID 29548889)
- the compound binds to and results in increased activity of NR1I2 protein (PMID 15883047, 31538121)
- the compound promotes the reaction [[NR1I2 protein co-treated with RXRA protein] binds to SULT2A1 promoter] (PMID 12370413)
- [the compound promotes the reaction [[NR1I2 protein co-treated with RXRA protein] binds to SULT2A1 promoter]] which results in increased expression of SULT2A1 mRNA (PMID 12370413)
- [the compound results in increased activity of NR1I2 protein] which results in increased expression of SULT2A1 mRNA (PMID 12370413)
- sulforaphane inhibits the reaction [the compound results in increased activity of NR1I2 protein] (PMID 21402137)

Effects on cell and tissue processes:
- the compound results in increased cell population proliferation, in Hepatocytes, Cells, Cultured (PMID 39909212)
- NR1I2 gene mutant form inhibits the reaction [the compound results in increased DNA synthesis involved in DNA replication], in Liver, Hepatocytes (PMID 29548889)
- NR1I2 gene mutant form inhibits the reaction [the compound results in increased DNA synthesis involved in DNA replication], in Thyroid Gland, Thyroid Epithelial Cells (PMID 29548889)
- the compound results in increased DNA synthesis involved in DNA replication, in Liver, Hepatocytes (PMID 29548889)
- the compound results in increased DNA synthesis involved in DNA replication, in Thyroid Gland, Thyroid Epithelial Cells (PMID 29548889)
- Ketoconazole inhibits the reaction [the compound results in increased erythromycin metabolic process], in Brain (PMID 16673044)
- Ketoconazole inhibits the reaction [the compound results in increased erythromycin metabolic process], in Liver (PMID 16673044)
- Ketoconazole inhibits the reaction [[the compound results in increased erythromycin metabolic process] which results in decreased methylation of Erythromycin], in Brain (PMID 16673044)
- Ketoconazole inhibits the reaction [[the compound results in increased erythromycin metabolic process] which results in decreased methylation of Erythromycin], in Liver (PMID 16673044)
- the compound results in increased erythromycin metabolic process, in Brain (PMID 16673044)
- the compound results in increased erythromycin metabolic process, in Liver (PMID 16673044)
- [the compound results in increased erythromycin metabolic process] which results in decreased methylation of Erythromycin, in Brain (PMID 16673044)
- [the compound results in increased erythromycin metabolic process] which results in decreased methylation of Erythromycin, in Liver (PMID 16673044)
- Proadifen inhibits the reaction [the compound results in increased erythromycin metabolic process], in Brain (PMID 16673044)
- Proadifen inhibits the reaction [the compound results in increased erythromycin metabolic process], in Liver (PMID 16673044)
- Proadifen inhibits the reaction [[the compound results in increased erythromycin metabolic process] which results in decreased methylation of Erythromycin], in Brain (PMID 16673044)
- Proadifen inhibits the reaction [[the compound results in increased erythromycin metabolic process] which results in decreased methylation of Erythromycin], in Liver (PMID 16673044)
- [Dietary Fats co-treated with the compound] results in decreased glucose catabolic process, in Hepatocytes, Cells, Cultured (PMID 26616219)
- the compound results in decreased glucose catabolic process, in Hepatocytes, Cells, Cultured (PMID 26616219)
- the compound results in increased heme metabolic process, in Liver, Hepatocytes (PMID 39069214)
- NR1I2 gene mutant form inhibits the reaction [the compound results in increased positive regulation of organ growth], in Liver (PMID 29548889)
- NR1I2 gene mutant form inhibits the reaction [the compound results in increased positive regulation of organ growth], in Thyroid Gland (PMID 29548889)
- the compound promotes the reaction [Dietary Fats results in increased positive regulation of organ growth], in Liver (PMID 26616219)
- the compound results in increased positive regulation of organ growth, in Liver (PMID 29548889)
- the compound results in increased positive regulation of organ growth, in Thyroid Gland (PMID 29548889)
- the compound results in increased positive regulation of thyroid-stimulating hormone secretion, in Blood, Plasma (PMID 40023229)
- the compound results in increased protein glucuronidation, in Hepatocytes, Cells, Cultured (PMID 36549901)
- [the compound results in increased protein glucuronidation] which results in increased glucuronidation of Thyroxine, in Hepatocytes, Cells, Cultured (PMID 36549901)
- the compound results in decreased regulation of tryptophan metabolic process, in Liver, Hepatocytes (PMID 39069214)
- [Dietary Fats results in increased response to xenobiotic stimulus] which results in increased susceptibility to the compound, in Hepatocytes, Cells, Cultured (PMID 26616219)
- the compound results in increased UDP-glycosyltransferase activity, in Liver (PMID 40023229)
- the compound results in increased xenobiotic catabolic process, in Liver, Microsomes (PMID 9929512)
- [the compound results in increased xenobiotic catabolic process] which results in increased metabolism of benzyloxyresorufin, in Liver, Microsomes (PMID 9929512)

Compound: Pregnenolone Carbonitrile (MeSH D011285)
